di-tert-butyl peroxide
Mus musculus, Comparative Toxicogenomics Database, MeSH C111570

Di-tert-butyl peroxide results in increased activity of protein:
- Odc1 (PMID 2013121)
